sulfolipid I
Homo sapiens, Comparative Toxicogenomics Database, MeSH C009355

Interactions in context:
- NOD2 protein binds to sulfolipid I (PMID 23880069)
- sulfolipid I inhibits the reaction [NOD2 protein binds to Sulfoglycosphingolipids] (PMID 23880069)
